# 5-dehydro-6-demethoxy-6-hydroxyfumagillol O-methyltransferase
EC 2.1.1.387
Class: Transferases > Transferring one-carbon groups > Methyltransferases
Systematic name: S-adenosyl-L-methionine:5-dehydro-6-demethoxy-6-hydroxyfumagillol 6-O-methyltransferase
Also called: Fma-MT; fmaD (gene name); af390-400 (gene name)

[Reaction]
S-adenosyl-L-methionine + 5-dehydro-6-demethoxy-6-hydroxyfumagillol = S-adenosyl-L-homocysteine + 5-dehydrofumagillol

[Reactions in KEGG]
S-Adenosyl-L-methionine + 5-Dehydro-6-demethoxy-6-hydroxyfumagillol <=> S-Adenosyl-L-homocysteine + 5-Dehydrofumagillol (R13123)

[Substrates]
S-adenosyl-L-methionine; 5-dehydro-6-demethoxy-6-hydroxyfumagillol

[Products]
S-adenosyl-L-homocysteine; 5-dehydrofumagillol

[Pathways]
Biosynthesis of various antibiotics (map00998)
Metabolic pathways (map01100)
Biosynthesis of secondary metabolites (map01110)

[Comment]
The enzyme, characterized from the mold Aspergillus fumigatus, participates in the biosynthesis of the meroterpenoid fumagillin.

[Orthologs]
5-dehydro-6-demethoxy-6-hydroxyfumagillol O-methyltransferase (AF390-400, fmaD, K22571)

[History]
EC 2.1.1.387 created 2022

[References]
Lin HC et al. Generation of complexity in fungal terpene biosynthesis: discovery of a multifunctional cytochrome P450 in the fumagillin pathway. J Am Chem Soc 136:4426-36 (2014) PMID:24568283
